RHEA:67612: a 5'-end (N(2),N(2),N(7)-trimethyl 5'-triphosphoguanosine)-ribonucleoside in mRNA + H2O = N(2),N(2),N(7)-trimethyl-GDP + a 5'-end phospho-ribonucleoside in mRNA + 2 H(+)

Left side:
- a 5'-end (N(2),N(2),N(7)-trimethyl 5'-triphosphoguanosine)-ribonucleoside in mRNA: GENERIC:17171; reactive part a 5'-end (N(2),N(2),N(7)-trimethyl 5'-triphosphoguanosine)-(ribonucleoside) residue (CHEBI:167623)
- H2O [water]: CHEBI:15377; formula H2O, charge 0; SMILES O
Right side:
- N(2),N(2),N(7)-trimethyl-GDP [N2,N2,N7-trimethylguanosine diphosphate (2−)]: CHEBI:156463; formula C13H19N5O11P2, charge -2; SMILES CN(C)c1nc2c(c(=O)[nH]1)[n+](C)cn2[C@@H]1O[C@H](COP(=O)([O-])OP(=O)([O-])[O-])[C@@H](O)[C@H]1O
- a 5'-end phospho-ribonucleoside in mRNA: GENERIC:15692; reactive part 5'-end ribonucleotide residue (CHEBI:138282)
- 2 x H(+) [hydron]: CHEBI:15378; formula H, charge 1; SMILES [H+]
Reaction SMILES (left to right): *O[C@H]1[C@@H](O)[C@H](*)O[C@@H]1COP(=O)([O-])OP(=O)([O-])OP(=O)([O-])OC[C@H]1O[C@@H](N2C=[N+](C)C3=C2N=C(N(C)C)NC3=O)[C@H](O)[C@@H]1O.[H]O[H]>>CN(C)C1=NC2=C(C(=O)N1)[N+](C)=CN2[C@@H]1O[C@H](COP(=O)([O-])OP(=O)([O-])[O-])[C@@H](O)[C@H]1O.*O[C@H]1[C@@H](O)[C@H](*)O[C@@H]1COP(=O)([O-])[O-].[H+].[H+]
Status: approved, chemically balanced.
General form of 1 reaction(s):
- a 5'-end (N(2),N(2),N(7)-trimethyl 5'-triphosphoguanosine)-purine ribonucleoside in mRNA + H2O = a 5'-end phospho (purine-ribonucleoside) in mRNA + N(2),N(2),N(7)-trimethyl-GDP + 2 H(+) (RHEA:65360)

Enzymes curated in Swiss-Prot (1 proteins, 1 organisms):
- Caenorhabditis elegans: dcap-2, m7GpppN-mRNA hydrolase dcap-2 (O62255; physiological direction left-to-right; experimental; PMID:16199859)

Literature: PMID:16199859
